(aminomethyl)phosphonate degradation

Organism: Escherichia coli K-12 MG1655
Source: EcoCyc 27.1

Identifier: PWY-7805
Pathway class: Phosphonate Compound Degradation
Evidence: experimental
References: PMID 23056305

Summary:
Aminomethylphosphonate (AMPA) is a phosphonate that can be metabolized by a wide variety of microorganisms. It is the primary degradation product of glyphosate (N-(phosphonomethyl)glycine), the most commonly used broad-spectrum systemic herbicide in the world, and glyphosate degradation is the primary source of AMPA in the environment [PMID 26187493].

E. coli and many other organisms can utilize organophosphonates, which are compounds with a direct carbon-phosphorous (C-P) bond, as the sole source of phosphorous [PMID 16245012]. C-P bonds are much more stable than the C-O-P phosphoester bonds of phosphates [PMID 7765831].

AMPA is imported into bacterial cells by an ATP-binding cassette (ABC) transport system. The utilization of phosphonates as the sole source of phosphate is "cryptic" in E. coli K-12 [PMID 2155195] due to an 8 bp insertion in the phnE ORF that leads to a frameshift and premature termination of translation of this transporter component. However, spontanteous revertants that have lost the 8 bp insertion can be recovered [PMID 1840580]. 

Once inside the cell, AMPA is processed by the C-P lyase enzyme system, which includes 10 different polypeptides [PMID 24600043]. In the case of 1-aminoalkylphosphonates such as AMPA, the pathway begins with N-acetylation, catalyzed by EC 2.3.1.280 [PMID 23056305]. The combined action of four enzymes - EC 2.7.8.37, EC 3.6.1.63, EC 4.7.1.1 and EC 3.1.4.55, transfer the phosphonate phosphorus to a ribose that originates in ATP, generating α-D-ribose 1,5-bisphosphate.

Reviews: [PMID 7765831, 24600043]

Reaction steps:
1. aminomethylphosphonate + acetyl-CoA => 2-N-acetamidomethylphosphonate + coenzyme A (EC 2.3.1.280; RXN0-7014)
   enzyme: aminomethylphosphonate N-acetyltransferase, encoded by phnO (b4093); evidence: experimental, PMID 23056305
2. 2-N-acetamidomethylphosphonate + ATP => α-D-ribose 1-(acetamidomethylphosphonate) 5-triphosphate + adenine (EC 2.7.8.37; RXN-17954)
   enzyme: α-D-ribose-1-(2-N-acetamidomethylphosphonate)-5-triphosphate synthase, encoded by phnI (b4099); evidence: author statement, PMID 24600043
3. α-D-ribose 1-(acetamidomethylphosphonate) 5-triphosphate + H2O => α-D-ribose-1-(2-N-acetamidomethylphosphonate) 5-phosphate + diphosphate + H+ (EC 3.6.1.63; RXN-17955)
   enzyme: α-D-ribose-1-(2-N-acetamidomethylphosphonate)-5-triphosphate diphosphatase, encoded by phnM (b4095); evidence: author statement, PMID 24600043
4. S-adenosyl-L-methionine + α-D-ribose-1-(2-N-acetamidomethylphosphonate) 5-phosphate + a reduced electron acceptor => 5-phospho-α-D-ribose 1,2-cyclic phosphate + N-methylacetamide + 5'-deoxyadenosine + L-methionine + H+ + an oxidized electron acceptor (EC 4.7.1.1; RXN-17956)
   enzyme: carbon-phosphorous lyase, encoded by phnJ (b4098); cofactors: [4Fe-4S] iron-sulfur cluster; activated by dithionite; evidence: author statement, PMID 24600043
5. 5-phospho-α-D-ribose 1,2-cyclic phosphate + H2O => H+ + α-D-ribose 1,5-bisphosphate (EC 3.1.4.55; RXN0-6710)
   enzyme: 5-phospho-α-D-ribosyl 1,2-cyclic phosphate phosphodiesterase, encoded by phnP (b4092); cofactors: Mn2+; evidence: experimental, PMID 21341651, 19366688
6. α-D-ribose 1,5-bisphosphate + ATP <=> 5-phospho-α-D-ribose 1-diphosphate + ADP (EC 2.7.4.23; RXN0-1401)
   enzyme: ribose 1,5-bisphosphate phosphokinase, encoded by phnN (b4094); evidence: experimental, PMID 12700258. Note: GTP does not substitute for ATP in the reaction, and the enzyme does not exhibit activity toward ribose, ribose 1-phosphate, or ribose 5-phosphate [PMID 12700258].
7. 5-phospho-α-D-ribose 1-diphosphate + adenine => diphosphate + AMP (EC 2.4.2.7; ADENPRIBOSYLTRAN-RXN)
   enzyme: adenine phosphoribosyltransferase, encoded by apt (b0469); cofactors: Mg2+; inhibited by dADP, diphosphate (allosteric), dATP, dAMP, Ca2+, AMP (competitive), a ribonucleoside triphosphate (competitive), ppGpp, ATP, Mg2+ (competitive), diphosphate (competitive), Ba2+, Zn2+; Km 5-phospho-α-D-ribose 1-diphosphate 10 µM, 5-phospho-α-D-ribose 1-diphosphate 125 µM, adenine 1.3 µM, adenine 11 µM; kcat adenine 9.33333 /s; evidence: experimental, PMID 4328693, 4562405, 21111048, 4343167. Note: Various 5' nucleotides inhibit enzymatic activity; ATP, dATP, ADP, dADP, AMP, dAMP, GTP, ITP, XTP, and UTP were tested. Inhibition is competitive with respect to PRPP. 3',5'-cAMP does not inhibit the enzyme significantly [PMID 4328693]; ppGpp shows moderate inhibition of the enzyme [PMID 4343167].
8. H2O + diphosphate => H+ + 2 phosphate (EC 3.6.1.1; INORGPYROPHOSPHAT-RXN; location: periplasmic space (sensu Gram-negative Bacteria), cytosol)
   enzyme: diphosphate phosphatase, encoded by phoA (b0383); evidence: experimental, PMID 13906598
   enzyme: inorganic pyrophosphatase, encoded by ppa (b4226); cofactors: Mg2+; inhibited by fluoride, Ca2+ (competitive), guanidinium, phosphate (competitive), ADP (competitive), diphosphate (competitive), NaF; Km diphosphate 130 µM; kcat diphosphate 389 /s; evidence: experimental, PMID 5329747, 8664254, 10095764, 10739481, 21460215, 4287756. Note: The optimum pH in the presence of Zn2+ or Co2+ is 7.5, while the optimum pH is 9.1 in the presence of Mg2+ or Mn2+ [PMID 5329747].   The true substrate is Mg-PPi.  Experiments in [PMID 21460215] were performed with E. coli pyrophosphatase from a commercial source.

Genes (9): phnO, phnI, phnM, phnJ, phnP, phnN, apt, phoA, ppa
